# Sauvagine/corticotropin-releasing factor/urotensin I
Organism: Homo sapiens
Source: UniProt family, family

Members (4):
1. CRH, UCN, UCN2, UCN3